Scap (MGI:MGI:2135958)
GO-CAM causal activity model. Organism: Mus musculus.

Annotated activities:
- Scap has cholesterol binding [author statement supported by traceable reference: PMID 11358865]
- Scap acts causally upstream of or within regulation of fatty acid biosynthetic process [mutant phenotype: PMID 16054043]
- Scap acts causally upstream of or within response to insulin [mutant phenotype: PMID 16054043]
- Scap acts causally upstream of or within regulation of cholesterol biosynthetic process [mutant phenotype: PMID 16054043]
- Scap acts causally upstream of or within lipid metabolic process [mutant phenotype: PMID 22337502]
- Scap acts causally upstream of or within regulation of fatty acid metabolic process [direct assay: PMID 11358865]
- Scap acts causally upstream of or within immune response [mutant phenotype: PMID 22337502]
- Scap acts causally upstream of or within response to hypoxia (occurs in liver) [mutant phenotype: PMID 17666524]
- Scap acts causally upstream of or within cholesterol metabolic process [direct assay: PMID 11358865]
- Scap has protein binding; input Insig2 [physical interaction: PMID 12242332]
- Scap has protein binding; input Insig1 [physical interaction: PMID 12242332]
Other statements:
- Scap (located in endoplasmic reticulum membrane) [direct assay: PMID 12242332]